L-alanyl-L-glutamate(out) + ATP + H2O = L-alanyl-L-glutamate(in) + ADP + phosphate + H(+)
Rhea reaction RHEA:37043

Left side:
- L-alanyl-L-glutamate [L-alanyl-L-glutamate(1−)] (outside): CHEBI:61396; formula C8H13N2O5, charge -1; SMILES C[C@H]([NH3+])C(=O)N[C@@H](CCC(=O)[O-])C(=O)[O-]
- ATP [ATP(4−)]: CHEBI:30616; formula C10H12N5O13P3, charge -4; SMILES Nc1ncnc2c1ncn2[C@@H]1O[C@H](COP(=O)([O-])OP(=O)([O-])OP(=O)([O-])[O-])[C@@H](O)[C@H]1O
- H2O [water]: CHEBI:15377; formula H2O, charge 0; SMILES O
Right side:
- L-alanyl-L-glutamate [L-alanyl-L-glutamate(1−)] (inside): CHEBI:61396; formula C8H13N2O5, charge -1; SMILES C[C@H]([NH3+])C(=O)N[C@@H](CCC(=O)[O-])C(=O)[O-]
- ADP [ADP(3−)]: CHEBI:456216; formula C10H12N5O10P2, charge -3; SMILES Nc1ncnc2c1ncn2[C@@H]1O[C@H](COP(=O)([O-])OP(=O)([O-])[O-])[C@@H](O)[C@H]1O
- phosphate [hydrogenphosphate]: CHEBI:43474; formula HO4P, charge -2; SMILES O=P([O-])([O-])O
- H(+) [hydron]: CHEBI:15378; formula H, charge 1; SMILES [H+]
Reaction SMILES (left to right): C[C@H]([NH3+])C(=O)N[C@@H](CCC(=O)[O-])C(=O)[O-].NC1=NC=NC2=C1N=CN2[C@@H]1O[C@H](COP(=O)([O-])OP(=O)([O-])OP(=O)([O-])[O-])[C@@H](O)[C@H]1O.[H]O[H]>>C[C@H]([NH3+])C(=O)N[C@@H](CCC(=O)[O-])C(=O)[O-].NC1=NC=NC2=C1N=CN2[C@@H]1O[C@H](COP(=O)([O-])OP(=O)([O-])[O-])[C@@H](O)[C@H]1O.O=P([O-])([O-])O.[H+]
Status: approved, transport across a membrane, chemically balanced.
